Reaction: (3S)-3,6-diammoniohexanoate (CHEBI:57434) => (3S,5S)-3,5-diammoniohexanoate (CHEBI:57436)

Catalytic residues:
- Lys144 (Lys144 in PDB 1xrs chain B, CATH 3.40.50.280): electron pair acceptor, electron pair donor, nucleofuge, nucleophile
- Tyr266 (Tyr263 in PDB 1xrs chain A, CATH 3.20.20.440): radical stabiliser
- Lys373 (Lys370 in PDB 1xrs chain A, CATH 3.20.20.440): promote homolysis
- Asp301 (Asp298 in PDB 1xrs chain A, CATH 3.20.20.440): promote homolysis

Mechanism proposal 1 (rating 3 of 3): The substrate Lys displaces Lys 144 from PLP with a standard transaldimination reaction. Adenosylcobalamin (AdoCbl) homolytically cleaves to form Ado-CH2 radical. Ado-CH2 radical accepts a proton and an electron from the substrate Lys delta carbon. A three membered ring is formed between the delta and epsilon carbons and the nitrogen of the substrate Lys, breaking the double bond, leaving just a single bond between the substrate N and PLP C atoms, and a radical PLP. The double bond between the nitrogen of the substrate Lys and the carbon of PLP is reformed, homolytically cleaving the N-C-epsilon bond of the substrate Lys. Ado-CH3 then donates a proton and an electron back to the product, reforming the Ado-CH2 radical. Lys 144 then nucleophilically attacks PLP, to displace the product with a standard transaldimination reaction.
Step 1. The reaction starts with nucleophilic attack from the substrate to the internal aldimine bond between PLP and Lys 144. Forming an intermediate.
Step 2. A new aldimine bond is formed between the substrate lysine and PLP, this leads to the cleavage of Lys 144 from PLP. Simultaneously to lysine transaldimination, homolytic cleavage of the Co-C bond occurs creating a 5' -deoxyadenosyl radical and cob(II)alamin. Lys 370 and and Asp 298 form a salt bridge with the alpha carboxylate and amino group, respectively, of the substrate . These interactions are required for these two reactions to occur.
Step 3. Hydrogen is abstracted by 5' -dAdo from the substrate generating deoxyadenosine and the substrate related radical.
Step 4. A reversible tautomerization occurs generating a more stable radical which is stabilized by Tyr 263.
Step 5. Intramolecular radical isomerization occurs generating a cyclic aziridincarbinyl-PLP radical. Which is again stabilized by Tyr263.
Step 6. Further radical isomerization occurs leading to collapse of the cyclic aziridincarbinyl-PLP radical.
Step 7. The substrate abstracts a hydrogen radical from 5'-deoxyadenosine, forming a 5'-deoxyadenosyl radical. This leaves what will become the product bound to PLP.
Step 8. There is nucleophilic attack from Lys 144 to the aldimine bond between the product and PLP. The transaldimination of lysines occurs simultaneously with the formation of the Co-C leading to radical termination, similarly to the first lysine substitution.
Step 9. The aldimine bond between Lys144 and PLP is reformed. This leads to the product being cleaved from PLP.
Chemical components: bimolecular nucleophilic addition, native state of cofactor regenerated, intermediate terminated, radical propagation, overall product formed, tautomerisation (not keto-enol), intermediate collapse, intramolecular homolytic substitution, radical formation, homolysis, intramolecular homolytic addition, overall reactant used, schiff base formed, intermediate formation, native state of enzyme regenerated, intramolecular elimination, radical termination
References: (PMID:13679082); (PMID:23231091); (PMID:21939264); (PMID:27086547)

The enzyme is beta-lysine 5,6-aminomutase (EC 5.4.3.3), M-CSA entry 737. Reference protein: kamD (E3PRJ5) of Acetoanaerobium sticklandii (strain ATCC 12662 / DSM 519 / JCM 1433 / CCUG 9281 / NCIMB 10654 / HF) (Clostridium sticklandii); kamE (E3PRJ4) of Acetoanaerobium sticklandii (strain ATCC 12662 / DSM 519 / JCM 1433 / CCUG 9281 / NCIMB 10654 / HF) (Clostridium sticklandii).
Lysine 5,6-aminomutase (5,6-LAM) is sourced from Clostridium sticklandii. It catalyses the reversible transformations of D-lysine into 2,5-diaminohexanoate and of L-beta-lysine into 3,5-diaminohexanoate. The activity of 5,6-LAM is dependent on pyridoxal-5'-phosphate (PLP) and adenosylcobalamin.
